Regulon: MetJ regulon
Organism: Edwardsiella tarda EIB202
Source: RegPrecise 3
Regulator type: Transcription factor
Regulation mode: repressor
Size: 10 genes in 7 operons
Method: comparative genomics reconstruction; positions are relative to the first gene's start codon
Biological process: Methionine metabolism; Methionine biosynthesis
Effector: S-adenosylmethionine
Regulator family: MetJ
Regulator locus tag: ETAE_3431
Regulog: MetJ - Enterobacteriales

Regulated operons:
Operon metJ
  Site: AGCCATCT-(0)-AAAAGTCT at -209 (score 6)
  metJ (ETAE_3431): S-adenosylmethionine-responsive transcriptional repressor MetJ
Operon metA
  Site: AGCTATCT-(0)-AGATGTCC at -58 (score 5.8)
  metA (ETAE_3190): Homoserine O-succinyltransferase (EC 2.3.1.46)
Operon metE
  Site: AGATGTGT-(0)-AAACATCT at -59 (score 6.4)
  metE (ETAE_0142): 5-methyltetrahydropteroyltriglutamate--homocysteine methyltransferase (EC 2.1.1.14)
Operon metN-metI-metQ
  Site: AGACGTCT-(0)-AGACGCCT at -95 (score 7)
  metN (ETAE_0553): Methionine ABC transporter ATP-binding protein
  metI (ETAE_0552): Methionine ABC transporter permease protein
  metQ (ETAE_0551): Methionine ABC transporter substrate-binding protein
Operon metB-metL
  Site: AGATGTAT-(0)-TGACGTCT at -74 (score 6.9)
  metB (ETAE_3430): Cystathionine gamma-synthase (EC 2.5.1.48)
  metL (ETAE_3429): Aspartokinase (EC 2.7.2.4) / Homoserine dehydrogenase (EC 1.1.1.3)
Operon metF
  Site: AGACGTCT-(0)-AAACGTAT at -70 (score 7.3)
  metF (ETAE_3485): 5,10-methylenetetrahydrofolate reductase (EC 1.5.1.20)
Operon metK
  Site: AGCCGTCC-(0)-AGATGTTA at -209 (score 5.1)
  metK (ETAE_2964): S-adenosylmethionine synthetase (EC 2.5.1.6)
